Cleavage of Syndecan-1 Promotes the Proliferation of the Basal-Like Breast Cancer Cell Line BT-549 Via Akt SUMOylation
Cleavage of Syndecan-1 Promotes the Proliferation of the Basal-Like Breast Cancer Cell Line BT-549 Via Akt SUMOylation. Satomi Nadanaka, et al. Front Cell Dev Biol. 2021;9:659428. PMC8185021, F6

C4ST-1 controls BT-549 cell proliferation by regulating the cleavage of SDC1 by MMPs. SDC1 expressed at the cell surface is cleaved by MMPs, and the N-terminal and the C-terminal fragments of SDC1 are generated. Both fragments, SDC1(NTF) and SDC1(CTF), have a positive effect on cell proliferation, and cell proliferation is more affected by SDC1(CTF) than by SDC1(NTF). SDC1(CTF) is involved in SUMOylation of AKT1, although the mechanism underlying SUMOylation by SDC1(CTF) remains unclear. SUMOylation of AKT1 enhances proliferation through S6 kinase signaling pathway. In C4ST-1KO cells, the cleavage of SDC1 by MMPs is suppressed because of reduced expression of MMPs. SUMOylation of AKT1 is inhibited because of decreased SDC1(CTF), and proliferation is slowed down.

Possible Homo sapiens genes, matched automatically to the figure's text: CS, MMP2, MMP9, MMP14, TSC2, TSC1, RHEB, SDC1
